Reaction: Chondroitin sulfate C (GalNAc6S-GlcA), degradation product 4 + sulfate = Chondroitin sulfate C (GalNAc6S-GlcA), degradation product 3 + H2O
Not balanced or not checked.

The same reaction in each source database:
- BiGG: Chondroitin sulfate C (GalNAc6S-GlcA), degradation product 4 + H+ + Sulfate = Chondroitin sulfate C (GalNAc6S-GlcA), degradation product 3 + H2O H2O

Names: N-acetylgalactosamine-6-sulfatase, lysosomal

Source identifiers: BiGG S6TASE5ly
MetaNetX MNXR104230
